Organism: Homo sapiens
Source: DIANA-TarBase

Experimentally supported targets (49):
- CPSF7 (cleavage and polyadenylation specific factor 7)
- SNX29 (sorting nexin 29)
- SHISA3 (shisa family member 3)
- OTUD3 (OTU deubiquitinase 3)
- CNPY3 (canopy FGF signaling regulator 3)
- IMP3 (IMP U3 small nucleolar ribonucleoprotein 3)
- USP25 (ubiquitin specific peptidase 25)
- SMU1 (SMU1 DNA replication regulator and spliceosomal factor)
- XYLT1 (xylosyltransferase 1)
- RAB5C (RAB5C, member RAS oncogene family)
- DLC1 (DLC1 Rho GTPase activating protein)
- DST (dystonin)
- KSR2 (kinase suppressor of ras 2)
- DYNC2H1 (dynein cytoplasmic 2 heavy chain 1)
- WDR82 (WD repeat domain 82)
- SORL1 (sortilin related receptor 1)
- CLU (clusterin)
- KAT6A (lysine acetyltransferase 6A)
- PHF21B (PHD finger protein 21B)
- KCNJ11 (potassium inwardly rectifying channel subfamily J member 11)
- BAZ1B (bromodomain adjacent to zinc finger domain 1B)
- ENAH (ENAH actin regulator)
- CALM3 (calmodulin 3)
- PHTF2 (putative homeodomain transcription factor 2)
- STX12 (syntaxin 12)
- DUS1L (dihydrouridine synthase 1 like)
- DYRK2 (dual specificity tyrosine phosphorylation regulated kinase 2)
- NOTCH2 (notch receptor 2)
- POLI (DNA polymerase iota)
- SPTBN1 (spectrin beta, non-erythrocytic 1)
- DDX6 (DEAD-box helicase 6)
- GIGYF1 (GRB10 interacting GYF protein 1)
- ANKRD54 (ankyrin repeat domain 54)
- NUP98 (nucleoporin 98 and 96 precursor)
- PPM1H (protein phosphatase, Mg2+/Mn2+ dependent 1H)
- ARL4C (ARF like GTPase 4C)
- CDH1 (cadherin 1)
- NAA15 (N-alpha-acetyltransferase 15, NatA auxiliary subunit)
- CITED4 (Cbp/p300 interacting transactivator with ED-rich tail 4)
- ANO10 (anoctamin 10)
- TRAPPC10 (trafficking protein particle complex subunit 10)
- YPEL2 (yippee like 2)
- SYT17 (synaptotagmin 17)
- MTMR3 (myotubularin related protein 3)
- KCTD12 (potassium channel tetramerization domain containing 12)
- MICB (MHC class I polypeptide-related sequence B)
- PHYHIPL (phytanoyl-CoA 2-hydroxylase interacting protein like)
- ISL2 (ISL LIM homeobox 2)
- ABCC8 (ATP binding cassette subfamily C member 8)

microRNA: hsa-miR-4482-5p
